Regulon: NagQ regulon
Organism: Azospirillum sp. B510
Source: RegPrecise 3
Regulator type: Transcription factor
Regulation mode: repressor
Size: 6 genes in 4 operons
Method: comparative genomics reconstruction; positions are relative to the first gene's start codon
Biological process: N-acetylglucosamine utilization
Effector: N-acetylglucosamine
Regulator family: GntR/Others
Regulator locus tag: AZL_b05040
Regulog: NagQ - Rhodospirillales

Regulated operons:
- wecA. Site: TGGTATC-(3)-AGGTTTT at -91 (score 6.9). Genes: wecA (AZL_022170): Undecaprenyl-phosphate N-acetylglucosaminyl 1-phosphate transferase (EC 2.7.8.-).
- nagQ. Site: AGGCCTT-(4)-TGGTATC at -50 (score 6.6). Genes: nagQ (AZL_b05040): Transcriptional regulator of N-Acetylglucosamine utilization, GntR family.
- murQ-nagE. Sites: GATACCA-(4)-AAGGCCT at -169 (score -1); CAGTCCA-(4)-AATACCA at -56 (score -1.1). Genes: murQ (AZL_b05050): N-acetylmuramic acid 6-phosphate etherase (EC 4.2.-.-); nagE (AZL_b05060): PTS system, N-acetylglucosamine-specific IIC component (EC 2.7.1.69).
- nagB2-nagA. Sites: TGGTATT-(4)-TGGTTCC at -165 (score 6.7); AGGTCTT-(4)-TGGTATC at -44 (score 7). Genes: nagB2 (AZL_b05010): Glucosamine-6-phosphate deaminase [isomerizing], alternative (EC 3.5.99.6); nagA (AZL_b05020): N-acetylglucosamine-6-phosphate deacetylase (EC 3.5.1.25).
